COXFA4 (NADH dehydrogenase (ubiquinone) 1 alpha subcomplex, 4, 9kDa)
Signalling relations curated in SPIKE. Organism: Homo sapiens.

- Member of: HP subcomplex (complex)
- Interacts with: TSC22D1 (Y2H) [PMID 17145710]; WRAP73 (Y2H) [PMID 17145710]